Lipid IV(A) biosynthesis in Acidithiobacillus ferrooxidans (strain ATCC 53993 / BNL-5-31) (Leptospirillum ferrooxidans (ATCC 53993))

Class: Glycolipid biosynthesis

Sub-pathway: lipid IV(A) from (3R)-3-hydroxytetradecanoyl-[acyl-carrier-protein] and UDP-N-acetyl-alpha-D-glucosamine
Step 2 of 6: UDP-3-O-acyl-N-acetylglucosamine deacetylase, gene lpxC (Lferr_0399), UniProt B5ELD7, EC 3.5.1.108
  a UDP-3-O-[(3R)-3-hydroxyacyl]-N-acetyl-alpha-D-glucosamine + H2O = a UDP-3-O-[(3R)-3-hydroxyacyl]-alpha-D-glucosamine + acetate [RHEA:67816]
  Cofactors: Zn(2+)
  Evidence for the pathway: by sequence model
Step 6 of 6: Tetraacyldisaccharide 4'-kinase, gene lpxK (Lferr_0649), UniProt B5EMX2, EC 2.7.1.130
  a lipid A disaccharide + ATP = a lipid IVA + ADP + H(+) [RHEA:67840]
  Function: Transfers the gamma-phosphate of ATP to the 4'-position of a tetraacyldisaccharide 1-phosphate intermediate (termed DS-1-P) to form tetraacyldisaccharide 1,4'-bis-phosphate (lipid IVA).
  Evidence for the pathway: by sequence model
